Pathway figure: FAD-dependent lysine-specific demethylase-1 regulates cellular energy expenditure
Paper: FAD-dependent lysine-specific demethylase-1 regulates cellular energy expenditure. Shinjiro Hino, et al. Nat Commun. 2012 Mar 27;3:758. PMC3316891, Figure 8
Candidate Homo sapiens genes, from OCR of the figure and alias matching: PPARGC1A, PHF21A, KDM1A

Caption: Schematic model for the epigenetic regulation of energy metabolism by LSD1. FAD-dependent LSD1 facilitates metabolic changes through the repression of energy-expenditure genes via H3K4 demethylation. This pathway may be influenced by nutrients and/or fluctuating FAD level, implicating the link between energetic information and the epigenome.
